Pathway: glycerophospholipid metabolism
Organism: Yersinia pestis (strain Pestoides F)

Class: Membrane lipid metabolism

Member: Glycerol-3-phosphate dehydrogenase [NAD(P)+], gene gpsA (YPDSF_3837), UniProt A4TSB8, EC 1.1.1.94
  dihydroxyacetone phosphate + NADH + H(+) => sn-glycerol 3-phosphate + NAD(+) [RHEA:11092]
  dihydroxyacetone phosphate + NADPH + H(+) => sn-glycerol 3-phosphate + NADP(+) [RHEA:11096]
  Location: Cytoplasm
  Evidence for the pathway: by sequence model
